LPS lipid A biosynthesis in Mesorhizobium japonicum (strain LMG 29417 / CECT 9101 / MAFF 303099) (Mesorhizobium loti (strain MAFF 303099))

Class: Bacterial outer membrane biogenesis

Member: Bifunctional protein GlmU, gene glmU (mll0836), UniProt Q98LX2, EC 2.7.7.23, 2.3.1.157
  alpha-D-glucosamine 1-phosphate + acetyl-CoA = N-acetyl-alpha-D-glucosamine 1-phosphate + CoA + H(+) [RHEA:13725]
  N-acetyl-alpha-D-glucosamine 1-phosphate + UTP + H(+) = UDP-N-acetyl-alpha-D-glucosamine + diphosphate [RHEA:13509]
  Cofactors: Mg(2+)
  Location: Cytoplasm
  Evidence for the pathway: by sequence model
Member: UDP-3-O-acylglucosamine N-acyltransferase, gene lpxD (mll0635), UniProt Q98MC4, EC 2.3.1.191
  a UDP-3-O-[(3R)-3-hydroxyacyl]-alpha-D-glucosamine + a (3R)-hydroxyacyl-[ACP] = a UDP-2-N,3-O-bis[(3R)-3-hydroxyacyl]-alpha-D-glucosamine + holo-[ACP] + H(+) [RHEA:53836]
  Evidence for the pathway: by sequence model
